Relations of Homo sapiens PEAK3 in Comparative Toxicogenomics Database, through Pathway Commons

PEAK3 is affected by Arsenic [PMID 27838757]; Licochalcone B [PMID 33647349]; S-(1,2-dichlorovinyl)-L-cysteine [PMID 35811015]; aristolochic acid A [PMID 33212167]; benzo[a]pyrene [PMID 27901495]; cadmium atom [PMID 35301059]; cisplatin [PMID 27594783]; lipopolysaccharide [PMID 35811015].